Reaction catalysed:
- alpha-D-glucose 1-phosphate + H2O = D-glucose + phosphate
Rhea reactions: alpha-D-glucose 1-phosphate + H2O = D-glucose + phosphate (RHEA:19933)
Cofactors recorded on its proteins: Mg(2+) (2), Mn(2+) (2), Co(2+) (2), Zn(2+) (2)

Swiss-Prot proteins (5 in 4 organisms):
- Escherichia coli (strain K12): agp (P19926), yihX (P0A8Y3)
- Providencia rettgeri: agp (Q52309)
- Salmonella typhimurium (strain LT2 / SGSC1412 / ATCC 700720): agp (O33921)
- Shigella flexneri: yihX (P0A8Y4)

This is EC 3.1.3.10, glucose-1-phosphatase.
Class: Hydrolases (EC 3.-.-.-) > Acting on ester bonds (EC 3.1.-.-) > Phosphoric monoester hydrolases (EC 3.1.3.-)
Comments:
- Also acts, more slowly, on alpha-D-galactose 1-phosphate.
